7-Methyl-3-oxo-6-octenoyl-CoA (cpd15170) in ModelSEED biochemistry

formula C30H44N7O18P3S, charge -4, mass 916.0; SMILES CC(C)=CCCC(=O)CC(=O)SCCNC(=O)CCNC(=O)[C@H](O)C(C)(C)COP(=O)([O-])OP(=O)([O-])OC[C@H]1O[C@@H](n2cnc3c(N)ncnc32)[C@H](O)[C@@H]1OP(=O)([O-])[O-]; InChIKey LPMIXVANMSEERY-FUEUKBNZSA-J

Synonyms: 3'-phosphonatoadenosine 5'-{3-[(3R)-3-hydroxy-2,2-dimethyl-4-{[3-({2-[(7-methyl-3-oxooct-6-enoyl)sulfanyl]ethyl}amino)-3-oxopropyl]amino}-4-oxobutyl] diphosphate}; 3-oxo-7-methyloct-6-enoyl-CoA(4-); 3-oxo-7-methyloct-6-enoyl-coenzyme A(4-); 7-methyl-3-oxooct-6-enoyl-CoA; 7-methyl-3-oxooct-6-enoyl-coenzyme A(4-)

KEGG C16466; MetaCyc CPD-12897; ChEBI 71410

Formed in:
- 3-Hydroxy-3-(4-methylpent-3-en-1-yl)glutaryl-CoA <=> Acetate + 7-Methyl-3-oxo-6-octenoyl-CoA (rxn07879, EC 4.1.3.26, 4.1.3.4)
Consumed in:
- CoA + 7-Methyl-3-oxo-6-octenoyl-CoA <=> Acetyl-CoA + 5-Methylhex-4-enoyl-CoA (rxn07880, EC 2.3.1.-, 2.3.1.16)